Organism: Streptomyces lydicus

Member: Lydicene synthase, gene stlTC, UniProt P0DYA5, EC 4.2.3.210
  (2E,6E,10E)-geranylgeranyl diphosphate => lydicene + diphosphate [RHEA:75183] PMID:28371074
  Cofactors: Mg(2+)
  Location: Membrane; Multi-pass membrane protein
  Evidence for the pathway: curator inference (PMID:28371074)

Pathway: terpenoid biosynthesis (secondary metabolite biosynthesis) in Streptomyces lydicus.
